Curated chemical-gene interactions, Comparative Toxicogenomics Database
Organism: Blarina brevicauda

The compound results in increased activity of protein:
- CYP1A (PMID 15352474)

Compound: Polychlorinated Biphenyls (MeSH D011078)
